HR (hairless homolog (mouse))
Signalling relations curated in SPIKE. Organism: Homo sapiens.

- Interacts with: VDR [PMID 12847098]